DVU2394 regulon
Desulfovibrio vulgaris Hildenborough, RegPrecise 3

Biological process: Energy metabolism
Regulator family: Fis
Regulator locus tag: DVU2394
Regulog: DVU2394 - Desulfovibrionales
Regulator type: Transcription factor
Size: 1 genes in 1 operons
Method: comparative genomics reconstruction; positions are relative to the first gene's start codon

Regulated operons:
Operon adh
  Site: TGTGGCATTTCGACCCA at -312 (score 4.9)
  adh (DVU2405): Alcohol dehydrogenase (EC 1.1.1.1); Acetaldehyde dehydrogenase (EC 1.2.1.10)
